RBM10 (Homo sapiens): relations recorded in PhosphoSitePlus

RBM10 has its phosphorylation controlled by CDK2 [PMID 18452278, 19651622, 20044836, 20686112, 21406692, 21712546 and 25 more]; SRC [PMID 18698806].